MNXR162645: Metabolism (Formation/Degradation) of SerArgAla

Reaction: L-alanine (MNXM1105732) + L-serine (MNXM737787) + L-arginine (MNXM739527) = Seryl-Arginyl-Alanine (MNXM744877) + 2 H2O (WATER)
Mass and charge balanced.
Compounds:
- L-alanine (MNXM1105732; chebi:57972), C3H7NO2, charge 0, SMILES C[C@H]([NH3+])C(=O)[O-]
- L-serine (MNXM737787; chebi:33384), C3H7NO3, charge 0, SMILES [NH3+][C@@H](CO)C(=O)[O-]
- L-arginine (MNXM739527; chebi:32682), C6H15N4O2, charge 1, SMILES NC(=[NH2+])NCCC[C@H]([NH3+])C(=O)[O-]
- Seryl-Arginyl-Alanine (MNXM744877; biggM:serargala), C12H25N6O5, charge 1, SMILES C[C@@H](NC(=O)[C@H](CCCNC(N)=[NH2+])NC(=O)[C@H](N)CO)C(=O)O
- H2O (WATER; mnx:WATER), H2O, charge 0, SMILES [H]O[H]

The same reaction in each source database:
- BiGG SERARGALAr (Metabolism (Formation/Degradation) of SerArgAla): L-Alanine + L-Arginine + L-Serine = 2 H2O H2O + Seryl-Arginyl-Alanine
- VMH SERARGALAr: 2 Water + Seryl-Arginyl-Alanine => L-alanine + L-serine + L-arginine
